Relations between molecules in a Homo sapiens pathway from INOH.
These relations were computed from reaction records, so a cited paper may support only one of the underlying steps. Where INOH names a whole class, such as kinases, every member is listed, tested or not.

- 1-phosphatidyl-1D-myo-inositol 3,4,5-trisphosphate affects AKT1, AKT2, AKT3 [PMID 13678960, 17373657, 17988211]; PDPK1 [PMID 17373657, 17988211, 18226095].
- PDPK1 changes the state of AKT1 [PMID 7637810, 8524413, 8617294, 8978681, 9065430, 9094314 and 1405 more]; AKT2 [PMID 7637810, 8524413, 8978681, 9065430, 9094314, 9109420 and 33 more]; AKT3 [PMID 7637810, 9512493, 9736715, 10208883, 11406365, 12167717 and 22 more].
- PDPK1 controls phosphorylation of AKT1 [PMID 7637810, 8524413, 8617294, 8978681, 9065430, 9094314 and 1399 more]; AKT2 [PMID 8524413, 8978681, 9065430, 9094314, 9109420, 9228007 and 27 more]; AKT3 [PMID 9512493, 10208883, 11406365, 12169433, 15456405, 15734146 and 16 more].
- 1-phosphatidyl-1D-myo-inositol 4,5-bisphosphate is consumed under control of PIK3CA [PMID 2174051, 7624799, 7713498, 8246984, 9113989, 10508235 and 13 more]; PIK3CB [PMID 2174051, 7624799, 7713498, 8246984, 9113989, 10508235 and 14 more]; PIK3CD [PMID 2174051, 7624799, 7713498, 8246984, 9113989, 10508235 and 12 more].
- 1-phosphatidyl-1D-myo-inositol 4,5-bisphosphate is used to produce 1-phosphatidyl-1D-myo-inositol 3,4,5-trisphosphate [PMID 10508235, 11406365, 12461567, 13678960, 15653324, 15734146 and 11 more].
- PIK3CA controls production of 1-phosphatidyl-1D-myo-inositol 3,4,5-trisphosphate [PMID 10508235, 10551845, 11406365, 12461567, 13678960, 15653324 and 7 more].
- PIK3CB controls production of 1-phosphatidyl-1D-myo-inositol 3,4,5-trisphosphate [PMID 8246984, 10508235, 10551845, 11406365, 11752399, 11916960 and 9 more].
- PIK3CD controls production of 1-phosphatidyl-1D-myo-inositol 3,4,5-trisphosphate [PMID 9113989, 10508235, 11406365, 12461567, 13678960, 15653324 and 6 more].

Genes (7): AKT1, AKT2, AKT3, PDPK1, PIK3CA, PIK3CB, PIK3CD
Small molecules (2): 1-phosphatidyl-1D-myo-inositol 3,4,5-trisphosphate; 1-phosphatidyl-1D-myo-inositol 4,5-bisphosphate

Pathway: AKT(PKB) activation signaling ( IGF1 signaling pathway )